Organism: Homo sapiens

Transport:
Lamivudine: Cytoplasm => Extracellular Space; Lamivudine-monophosphate: Cytoplasm => Extracellular Space; transporter in Cell Membrane
Bile Acid : Blood Vessel => Cytoplasm (Active); transporter in Cell Membrane
Prostaglandin H2: Endoplasmic Reticulum Membrane => Extracellular Space (Active); transporter in Cell Membrane
Zidovudine: Cytoplasm => Extracellular Space; Zidovudine monophosphate: Cytoplasm => Extracellular Space (Active); transporter in Cell Membrane
6-Thioinosine-5'-monophosphate [Cytosol] + Adenosine triphosphate [Cytosol] + Water [Cytosol] => 6-Thioinosine-5'-monophosphate [Extracellular Space] + Adenosine diphosphate [Cytosol] + Phosphate [Cytosol]; enzyme in Cell Membrane
Thioxanthine monophosphate [Cytosol] + Adenosine triphosphate [Cytosol] + Water [Cytosol] => Thioxanthine monophosphate [Extracellular Space] + Adenosine diphosphate [Cytosol] + Phosphate [Cytosol]; enzyme in Cell Membrane
6-Thioguanosine monophosphate [Cytosol] + Adenosine triphosphate [Cytosol] + Water [Cytosol] => 6-Thioguanosine monophosphate [Extracellular Space] + Adenosine diphosphate [Cytosol] + Phosphate [Cytosol]; enzyme in Cell Membrane
Acetaminophen cystein [Liver, Cytoplasm] + Water [Liver, Cytoplasm] + Adenosine triphosphate [Liver, Cytoplasm] => Acetaminophen cystein [Extracellular Space] + Phosphate [Liver, Cytoplasm] + Adenosine diphosphate [Liver, Cytoplasm]; enzyme in Liver, Hepatocyte, Cell Membrane
Lamivudine [Cytoplasm] + Water [Cytoplasm] + Adenosine triphosphate [Cytoplasm] => Lamivudine [Extracellular Space] + Phosphate [Cytoplasm] + Adenosine diphosphate [Cytoplasm]; enzyme in Cell Membrane
Lamivudine-monophosphate [Cytoplasm] + Water [Cytoplasm] + Adenosine triphosphate [Cytoplasm] => Lamivudine-monophosphate [Extracellular Space] + Phosphate [Cytoplasm] + Adenosine diphosphate [Cytoplasm]; enzyme in Cytoplasm

Function:
May be an organic anion pump relevant to cellular detoxification

Enzyme or complex: Multidrug resistance-associated protein 4 (ABCC4, UniProt O15439)